Organism: Homo sapiens
EC: 3.1.3.16
Location: Cytoplasmic
General function: Involved in catalytic activity
Specific function: Required for the relief of p53-dependent checkpoint mediated cell cycle arrest. Binds to and dephosphorylates 'Ser-15' of TP53 and 'Ser-345' of CHEK1 which contributes to the functional inactivation of these proteins.
Domains: PP2C (PF00481)

## Reactions
A phosphoprotein + Water = a protein + Phosphate (experimental data)

## Pathways
p53 signaling pathway (map04115)

## Associated metabolites
Magnesium; Manganese; Phosphate; Calcium; Water

## Gene Ontology
Biological process: response to bacterium; negative regulation of cell proliferation; G2/M transition of mitotic cell cycle; peptidyl-threonine dephosphorylation; response to radiation
Cellular component: nucleus
Component: protein complex; macromolecular complex; protein serine/threonine phosphatase complex
Function: hydrolase activity, acting on ester bonds; catalytic activity; hydrolase activity; phosphoric ester hydrolase activity; phosphatase activity; phosphoprotein phosphatase activity; protein serine/threonine phosphatase activity
Molecular function: protein serine/threonine phosphatase activity; metal ion binding
Process: cellular metabolic process; phosphorus metabolic process; phosphate metabolic process; metabolic process; dephosphorylation; protein amino acid dephosphorylation

## References
PMID 15489334, PMID 19690332, PMID 19007248, PMID 15870257, PMID 9177166

Protein: Protein phosphatase 1D (gene PPM1D, UniProt O15297, HMDBP08794, locus 17q23.2); also called PP2C-delta, Protein phosphatase 2C isoform delta, Protein phosphatase magnesium-dependent 1 delta, p53-induced protein phosphatase 1